PA0268 regulon
Pseudomonas entomophila L48, RegPrecise 3

Regulator family: GntR/MocR
Regulator locus tag: PSEEN3192
Regulog: PA0268 - Pseudomonadaceae
Regulator type: Transcription factor
Size: 1 genes in 1 operons
Method: comparative genomics reconstruction; positions are relative to the first gene's start codon

Regulated operons:
Operon PF02627
  Site: ATTGGCCTC-(15)-ATTGGCTAT-(5)-GGCGGCAGC at -92 (score 11.7)
  PF02627 (PSEEN3195): 4-carboxymuconolactone decarboxylase domain/alkylhydroperoxidase AhpD family core domain protein
